Relations of Homo sapiens O-butanoylcarnitine in Recon X, through Pathway Commons
The pairs below are inferred automatically from reactions and complexes. Any citations are for those, not for the pair itself.

O-butanoylcarnitine is produced from (R)-carnitine [PMID 2005, 4475632, 5810070, 11356164, 12133002, 18175080 and 1 more]; butyryl-CoA(4-) [PMID 2005, 4475632, 5810070, 11356164, 12133002, 18175080 and 1 more].
O-butanoylcarnitine is used to produce (R)-carnitine [PMID 2005, 4475632, 5810070, 11356164, 12133002, 18175080 and 1 more]; butyryl-CoA(4-) [PMID 2005, 4475632, 5810070, 11356164, 12133002, 18175080 and 1 more].
O-butanoylcarnitine reacts with coenzyme A(4-) [PMID 2005, 4475632, 5810070, 11356164, 12133002, 18175080 and 1 more].